Relations of Homo sapiens MGMT in Comparative Toxicogenomics Database, through Pathway Commons
Pathway Commons computed the links between genes from records about chemicals. Many just mean that two genes share a chemical or a treatment in the cited papers.

MGMT changes the state of CHEK1 [PMID 26208482]; CHEK2 [PMID 26208482].
MGMT controls consumption of 1,2-dibromoethane [PMID 14645247]; guanine [PMID 36176197].
MGMT controls expression of H2AX [PMID 27342729]; SPRTN [PMID 27342729].
MGMT has its expression controlled by MAPK3 [PMID 36176197]; SP1 [PMID 29164620].
MGMT has its state changed by ADIPOQ [PMID 19081562, 29389661]; AKR1C3 [PMID 19010312, 20036328, 29389661]; AQP7 [PMID 11972053, 32406909]; AQP9 [PMID 11972053, 19341753, 32406909]; AS3MT [PMID 28537708, 32406909]; BMP15 [PMID 22366471, 29389661]; BMP2 [PMID 23313114, 29389661]; CA1 [PMID 12549918, 12974631, 23720494]; CES1 [PMID 15657354, 18499340]; CGA [PMID 19501113, 20378682, 22451503, 29389661]; CGB3 [PMID 8263139, 18191855, 19368227, 20130263, 22429990, 22461451 and 2 more]; CGB5 [PMID 8263139, 18191855, 19368227, 20130263, 22429990, 22461451 and 2 more]; CGB8 [PMID 8263139, 18191855, 19368227, 20130263, 22429990, 22461451 and 2 more]; COMT [PMID 15288375, 29389661]; CTSL [PMID 23968587, 32406909]; CYP19A1 [PMID 9435150, 16024248, 16030167, 16054388, 16569475, 21259292 and 4 more]; CYP1A1 [PMID 29389661, 31374317]; CYP2C19 [PMID 9714305, 29389661]; EGF [PMID 1502195, 12549918, 12974631]; ESR1 [PMID 16061840, 29389661]; ESRRA [PMID 20351196, 29389661]; FGF8 [PMID 29389661]; FGF9 [PMID 22798350, 29389661]; FSHB [PMID 8263139, 17028438, 18535249, 19081562, 19501113, 22067323 and 12 more]; GDF9 [PMID 22366471, 29389661].
MGMT has its state changed by GSTO1 [PMID 16930657, 32406909]; HSD17B1 [PMID 16054388, 18855374, 29389661]; HSD17B12 [PMID 16166196, 17280614, 17641292, 29389661]; HSD17B2 [PMID 16054388, 29389661]; HSD17B4 [PMID 16054388, 29389661]; HSD17B7 [PMID 16054388, 29389661]; HSPA1B [PMID 12549918, 12974631, 16513158]; IFNA1 [PMID 12549918, 12974631, 16005709]; IFNA13 [PMID 12549918, 12974631, 16005709]; IFNG [PMID 12549918, 12974631, 19306086]; IGF1 [PMID 17656051, 19081562, 21239528, 21315524, 22798350, 23152920 and 2 more]; IGF2 [PMID 24055520, 29389661]; IL1A [PMID 1502195, 9278552, 12549918, 12974631]; IL1B [PMID 1502195, 12549918, 12974631]; IL6 [PMID 12549918, 12974631, 16513158, 20471814, 21333594]; LEP [PMID 10965932, 12549918, 12974631]; LHB [PMID 8263139, 19394185, 23433069, 29389661]; MCOLN1 [PMID 12549918, 12974631, 20864526]; MIR182 [PMID 12549918, 12974631, 22045813]; MIR183 [PMID 12549918, 12974631, 22045813]; MIR96 [PMID 12549918, 12974631, 22045813]; MTHFR [PMID 17301267]; NAMPT [PMID 23315983, 29389661]; NBDY [PMID 12549918, 12974631, 23720494]; NGB [PMID 12549918, 12974631, 19154338].
MGMT has its state changed by PNP [PMID 12928150, 19248796, 32406909]; PPCDC [PMID 12549918, 12974631, 23720494]; PRL [PMID 2943108, 12650681, 29389661]; PSEN1 [PMID 12549918, 12974631, 21239495]; SLC11A2 [PMID 12549918, 12974631, 19306086]; SLC30A1 [PMID 12549918, 12974631, 18615482]; SLC30A2 [PMID 12549918, 12974631, 17065149, 17126599, 17349999, 19494234 and 1 more]; SLC30A3 [PMID 12549918, 12974631, 17349999]; SLC30A5 [PMID 12549918, 12974631, 17234632]; SLC30A8 [PMID 12549918, 12974631, 16984975]; SLC39A1 [PMID 11301334, 12549918, 12888280, 12974631, 14525987, 15322118 and 2 more]; SLC39A4 [PMID 12549918, 12801924, 12974631, 14709598, 15322118, 17126599 and 1 more]; SLC39A6 [PMID 12549918, 12839489, 12974631, 17126599, 18272141]; SLC39A8 [PMID 12549918, 12974631, 18390834]; SLCO1B1 [PMID 16479312, 32406909]; SULT1E1 [PMID 29389661]; TGFB1 [PMID 18635743, 29389661]; TNF [PMID 7532385, 12549918, 12974631, 16030167, 16513158, 19306086 and 1 more]; TRPM7 [PMID 12549918, 12974631, 30770447]; TRPV5 [PMID 12549918, 12974631, 23968883]; TRPV6 [PMID 12549918, 12974631, 21146870].
MGMT is affected by (-)-epigallocatechin 3-gallate [PMID 14633667, 15703815]; 1,2-dibromoethane; 1-chloro-2,4-dinitrobenzene; 10058-F4 [PMID 28720507]; 17beta-estradiol [PMID 29389661]; 17beta-hydroxy-17-methylestra-4,9,11-trien-3-one [PMID 28751236]; 2'-deoxyguanosine [PMID 17880193]; 4,4'-dipyridyl disulfide; 4,4'-sulfonyldiphenol [PMID 29389661]; 4-hydroxyphenyl retinamide [PMID 15059897, 16950796]; 5-aza-2'-deoxycytidine [PMID 15657354, 15703815, 18021753, 19215824]; 5-azacytidine [PMID 7511991, 12807730]; 5-fluorouracil [PMID 17487405, 24737281]; Aflatoxin B2 alpha [PMID 30157460]; Arsenic [PMID 17450239, 25304211]; Biflorin [PMID 27079618]; Copper [PMID 24193513]; Lactic Acid [PMID 30851411]; N,N-dimethyl-4-nitrosoaniline [PMID 15542103]; N-Nitrosopyrrolidine [PMID 32234424]; N-acetyl-L-cysteine [PMID 16950796]; N-benzyloxycarbonyl-L-leucyl-L-leucyl-L-leucinal [PMID 17597106]; N-ethyl-N-nitrosourea [PMID 8823159]; N-methyl-4-phenylpyridinium [PMID 24810058, 28801915]; N-methyl-N-nitrosourea [PMID 8823159].
MGMT is affected by O-methyleugenol [PMID 32234424]; Radon [PMID 16902270]; Resveratrol [PMID 16950796]; S-butyl-DL-homocysteine (S,R)-sulfoximine [PMID 16039682, 16950796]; SB 203580 [PMID 36176197]; U0126 [PMID 36176197]; Zinc deficiency; aflatoxin B1 [PMID 20106945, 22100608, 27153756, 30157460]; aristolochic acid A [PMID 33212167]; arsenite(3-) [PMID 32406909]; benzo[a]pyrene [PMID 20064835, 25690898, 26238291, 27901495, 32234424]; benzo[e]pyrene [PMID 30157460]; bisphenol A [PMID 28505145, 28751236, 29389661, 31601247, 31610501]; bisphenol F [PMID 31601247]; bortezomib [PMID 24193513]; cadmium dichloride [PMID 12160620]; camptothecin [PMID 18492797]; carmustine [PMID 8823159, 16278409]; cisplatin [PMID 2766459, 7562019, 15015788, 15809756, 15865103, 16043385]; cobalt dichloride [PMID 19376846]; copper(II) chloride [PMID 24193513]; crocidolite asbestos [PMID 29523930]; curcumin [PMID 16950796, 17596214]; cyclophosphamide [PMID 17403535]; cyclosporin A [PMID 20106945].
MGMT is affected by dacarbazine [PMID 12494480]; deguelin [PMID 22227970]; dexamethasone [PMID 15481722, 20308330, 29164620]; diazinon [PMID 22964155]; diethyl maleate [PMID 16950796]; dimethyl sulfate [PMID 8823159]; disulfiram [PMID 24193513]; folic acid [PMID 17301267]; fonofos [PMID 22847954]; fulvestrant [PMID 31601247]; gallic acid [PMID 21887735]; geldanamycin [PMID 16950796]; gemcitabine [PMID 17039268]; genistein [PMID 15703815]; glutathione [PMID 16039682]; guanine [PMID 17880193, 18783719]; hydralazine [PMID 15862127]; iodomethane [PMID 8823159]; irinotecan [PMID 18492797]; ivermectin [PMID 32959892]; lead(0) [PMID 31636367]; manganese(II) chloride [PMID 27913844]; methapyrilene [PMID 30157460]; methyl isocyanate [PMID 14685775]; methyl methanesulfonate [PMID 8823159].
MGMT is affected by nimustine [PMID 15481722]; nitrogen mustard [PMID 27342729]; nitrosamine [PMID 25520135]; oltipraz [PMID 16950796]; ouabain [PMID 31436044]; paracetamol [PMID 12883083, 29067470]; parathion [PMID 22847954]; pesticide [PMID 25585924]; phenytoin [PMID 15949900]; polychlorobiphenyl [PMID 25585924]; polycyclic arene [PMID 23543013]; potassium dichromate [PMID 18332044]; silibinin [PMID 16950796]; sodium arsenite [PMID 12760830, 25879800, 34032870]; sulforaphane [PMID 16950796]; tamoxifen [PMID 17597106, 23665804]; temozolomide [PMID 10753191, 17024124, 19056673, 36176197]; terbufos [PMID 22847954]; thimerosal [PMID 27188386]; thymoquinone; topotecan [PMID 18492797]; triazene derivative [PMID 15615536]; trichostatin A [PMID 15657354]; tris(2-butoxyethyl) phosphate [PMID 29024780].
MGMT is in a complex with AR; ESR1; G3BP1; H3-4; H4C1; H4C11; H4C12; H4C13; H4C14; H4C15; H4C16; H4C2; H4C3; H4C4; H4C5; H4C6; H4C8; H4C9.